Mfap5
Organism: Mus musculus
Protein name: Microfibrillar-associated protein 5

Receptors in cell-cell communication lists:
1. Notch1 (Neurogenic locus notch homolog protein 1): listed by Cain 2020, CellTalkDB, ConnectomeDB2025, LIANA mouse consensus, OmniPath ligrecextra, Skelly 2018; inferred from the human pair; stimulation; PMID 16492672, 23331499
2. Notch2 (Neurogenic locus notch homolog protein 2): listed by ConnectomeDB2025; inferred from the human pair; PMID 32293074